Ortholog: enediyne biosynthesis protein E4
KEGG ortholog K21162
Symbol: sgcE4, ncsE4, kedE4

## Pathways
  Biosynthesis of enediyne antibiotics (map01059)
  Metabolic pathways (map01100)
  Biosynthesis of secondary metabolites (map01110)

## Modules
  9-membered enediyne core biosynthesis, malonyl-CoA => 3-hydroxyhexadeca-4,6,8,10,12,14-hexaenoyl-ACP => 9-membered enediyne core (M00824)

## Functional classification
  KEGG Orthology (KO) > Brite Hierarchies > Protein families: metabolism > Polyketide biosynthesis proteins
  Polyketide biosynthesis proteins > Polyketide tailoring proteins > Others

## References
  Liu W et al. Biosynthesis of the enediyne antitumor antibiotic C-1027. Science 297:1170-3 (2002) PMID:12183628 [sgcE4]
  Liu W et al. The neocarzinostatin biosynthetic gene cluster from Streptomyces carzinostaticus ATCC 15944 involving two iterative type I polyketide synthases. Chem Biol 12:293-302 (2005) PMID:15797213 [ncsE4]
  Lohman JR et al. Cloning and sequencing of the kedarcidin biosynthetic gene cluster from Streptoalloteichus sp. ATCC 53650 revealing new insights into biosynthesis of the enediyne family of antitumor antibiotics. Mol Biosyst 9:478-91 (2013) PMID:23360970 [kedE4]
